Organism: Saccharomyces cerevisiae S288C
Source: YHTP2008, clusters from affinity purification and mass spectrometry

Subunits:
- LSP1
- MRP8
- PIL1
- PKH1

Related known complex: Eisosome; mitochondrial ribosome

Complex: High-throughput cluster 92